Pathway figure: WNTs tune up the neuromuscular junction
Paper: WNTs tune up the neuromuscular junction. Ceren Korkut, et al. Nat Rev Neurosci. ;10(9):627-634. PMC3499984, Figure 3
Candidate Homo sapiens genes, from OCR of the figure and alias matching: WNT8A, FZD1, FGFR3, FZD4, WNT3A, WNT5A, WNT9A, FZD8, WNT8B, WNT5B, WNT6, WNT9B, WNT7A, WNT7B, WNT2B, DVL1, FBN2, FZD3, WNT10A, WNT3, FZD6, FZD9, FZD7, WNT10B, FZD10, FZD2, WNT1, FZD5, WNT11, WNT4, WNT2, WNT16

Caption: At the tail region of C. elegans, the axon from the DA9 motor neuron forms neuromuscular junctions (NMJs) with the body wall muscles. synaptic terminals do not form posteriorly as the axon receives the anti-synaptogenic WNT/LIN-44 signal. Inset: WNT/LIN-44 binds its receptor Frizzled/ LIN-17, which leads to activation of DVL-1 (Dishevelled 1). This signalling pathway prevents neuromuscular synapse formation. ACh, acetylcholine; AChr, ACh receptor.
